Pathway figure: Activation of glycerophospholipid metabolism-related genes in response to cold storage
Paper: Transcriptome Dynamics in Mango Fruit Peel Reveals Mechanisms of Chilling Stress. Velu Sivankalyani, et al. Front Plant Sci. 2016;7:1579. PMC5072284, FIGURE 9

Caption: Activation of glycerophospholipid metabolism-related genes in response to cold storage. (A) Glycerophospholipid metabolism based on the KEGG pathway mapper. Genes circled in red are significantly upregulated during cold storage at 5°C. (B) Expression heat map of genes related to glycerophospholipid metabolism at two different storage temperatures (5 and 12°C) at different sampling times (2, 7, and 14 days). Z-scores represent rescaled log fold change values. Abbreviations, transcript identification and expression profile are described in Supplementary Table .
